MNXR171909: reaction in the MetaNetX namespace

Reaction: (8Z,11Z,14Z)-eicosatrienoate + NH4(+) = (8Z,11Z,14Z)-eicosatrienamide + H2O
Mass and charge balanced.

The same reaction in each source database:
- Rhea 62996: (8Z,11Z,14Z)-eicosatrienamide + H2O = (8Z,11Z,14Z)-eicosatrienoate + NH4(+)
